# protocatechuate 3,4-dioxygenase, alpha subunit
KEGG ortholog K00448
Symbol: pcaG
EC: 1.13.11.3

## Reactions catalysed
* 3,4-Dihydroxybenzoate + Oxygen <=> 3-Carboxy-cis,cis-muconate (R01631)
* Gallate + Oxygen <=> 2-Pyrone-4,6-dicarboxylate + H2O (R03549)

## Pathways
* Benzoate degradation (map00362)
* Polycyclic aromatic hydrocarbon degradation (map00624)
* Metabolic pathways (map01100)
* Microbial metabolism in diverse environments (map01120)
* Degradation of aromatic compounds (map01220)

## Functional classification
* Enzymes > 1. Oxidoreductases > 1.13  Acting on single donors with incorporation of molecular oxygen (oxygenases) > 1.13.11  With incorporation of two atoms of oxygen > 1.13.11.3  protocatechuate 3,4-dioxygenase
* Dioxygenases [br01602.html] > Dioxygenases in aromatic ring cleavage

## Genes in model organisms
* Pseudomonas aeruginosa PAO1: pcaG

## Cross-references
* COG: COG3485
* GO: 0018578

## References
* Kowalchuk GA et al. Contrasting patterns of evolutionary divergence within the Acinetobacter calcoaceticus pca operon. Gene 146:23-30 (1994) PMID:8063101
